A compound

## Properties
* Formula: C35H34MgN4O5
* Exact mass: 614.2380
* Mol weight: 614.97

## Reactions
* Magnesium protoporphyrin monomethyl ester + NADPH + H+ + Oxygen <=> this compound + NADP+ + H2O (R06265, EC 1.14.13.81)
* this compound + NADPH + H+ + Oxygen <=> 13(1)-Oxo-magnesium-protoporphyrin IX 13-monomethyl ester + NADP+ + 2 H2O (R06266, EC 1.14.13.81)
* Magnesium protoporphyrin monomethyl ester + S-Adenosyl-L-methionine + H2O <=> this compound + 5'-Deoxyadenosine + L-Methionine (R06268, EC 1.21.98.3)
* this compound + S-Adenosyl-L-methionine <=> 13(1)-Oxo-magnesium-protoporphyrin IX 13-monomethyl ester + 5'-Deoxyadenosine + L-Methionine (R06269, EC 1.21.98.3)

## Pathways
* Porphyrin metabolism (map00860)
* Biosynthesis of secondary metabolites (map01110)

This compound is 13(1)-Hydroxy-magnesium-protoporphyrin IX 13-monomethyl ester.
KEGG compound C11829
Also called: 13(1)-Hydroxy-Mg-protoporphyrin IX 13-monomethyl ester

## Cross-references
* PubChem: 13993
* ChEBI: 15434
